XRCC5
Type: protein
Organism: Homo sapiens
Identifier: P13010
Protein name: DNA repair protein Ku80

Curated causal relations that act on it:
- FLT3 (Receptor-type tyrosine-protein kinase FLT3) increases the expression of XRCC5 by transcriptional regulation (indirect).
  Evidence (PMID 21228325; Mus musculus): We detected an approximately 5-fold decrease in Ku86 expression in early pro-B cells from FLT3/ITD mice compared with the wild-type controls. These data support the finding that FLT3/ITD mutations exert a suppressive role on Ku86 expression.